Relations of Homo sapiens CENPBD2P in Comparative Toxicogenomics Database, through Pathway Commons

CENPBD2P is affected by Lactic Acid [PMID 30851411]; cadmium atom [PMID 23369406]; doxorubicin [PMID 29803840]; temozolomide [PMID 31758290].